Pathway figure: Identifying GPSM Family Members as Potential Biomarkers in Breast Cancer: A Comprehensive Bioinformatics Analysis
Paper: Identifying GPSM Family Members as Potential Biomarkers in Breast Cancer: A Comprehensive Bioinformatics Analysis. Huy-Hoang Dang, et al. Biomedicines. 2021 Sep;9(9):1144. PMC8471503, F8
Possible Homo sapiens genes, matched automatically to the figure's text: APC, ATR, ATM, CORT, CDC20, COMP, SKP2

Caption: Enrichment pathway analysis of GPSM2 co-expressed genes in breast cancer database (MetaCore). (A) Pathway analysis. Potential gene networks and pathways affected by co-expressed genes (right column) and respective log p value (left column). (B) Biological process analysis. Symbols represent proteins. Arrows depict protein interactions (green, activation; red, inhibition). Thermometer-like histograms indicate microarray gene expression (blue, down-regulation; red, up-regulation).
